One subsystem of yeast-GEM, a genome-scale metabolic model of Saccharomyces cerevisiae S288C, version 9.1.1: 7 reactions and 13 genes.

reaction | equation | compartment | EC | gene rule | PMID
aldehyde dehydrogenase (2-phenylethanol, NAD) | H+ + NADH + phenylacetaldehyde => 2-phenylethanol + NAD | mitochondrion | 1.1.1.1 | ADH4 or ADH3 | 12499363
phenylpyruvate decarboxylase | H+ + keto-phenylpyruvate => CO2 + phenylacetaldehyde | cytoplasm | 4.1.1.43 | ARO10 | 12902239
aldehyde dehydrogenase (2-phenylethanol, NAD) | H+ + NADH + phenylacetaldehyde => 2-phenylethanol + NAD | cytoplasm | 1.1.1.-, 1.1.1.1, 1.1.1.284 | ADH5 or SFA1 or ADH1 | 12702265
aldehyde dehydrogenase (2-phenylethanol, NADP) | H+ + NADPH + phenylacetaldehyde => 2-phenylethanol + NADP(+) | cytoplasm | 1.1.1.2 | ADH7 or ADH6 | 11742541, 12423374
aldehyde dehydrogenase (phenylacetaldehyde, NAD) | H2O + NAD + phenylacetaldehyde => 2 H+ + NADH + phenylacetic acid | cytoplasm | 1.2.1.3 | ALD3 or ALD2 | 8801420
2-phenylacetamide amidohydrolase | H2O + 2-Phenylacetamide <=> ammonium + phenylacetic acid | cytoplasm | 3.5.1.4 | AMD2 | -
D-phenylalanine N-acetyltransferase | acetyl-CoA + D-phenylalanine => CoA + N-acetyl-D-phenylalanine | cytoplasm | 2.3.1.36 | HPA3 or HPA2 | -

Genes: ADH5, SFA1, ADH1, ADH4, ADH3, ADH7, ADH6, ALD3, ALD2, ARO10, AMD2, HPA3, HPA2

Subsystem: Phenylalanine metabolism